Pathway: urea degradation
Organism: Synechocystis sp. (strain ATCC 27184 / PCC 6803 / Kazusa)

Class: Nitrogen metabolism

Sub-pathway: CO(2) and NH(3) from urea (urease route)
Step 1 of 1: Urease subunit gamma, gene ureA (slr1256), UniProt P73796, EC 3.5.1.5
  urea + 2 H2O + H(+) = hydrogencarbonate + 2 NH4(+) [RHEA:20557]
  Location: Cytoplasm
  Evidence for the pathway: by sequence model
Step 1 of 1: Urease subunit beta, gene ureB (sll0420), UniProt P74386, EC 3.5.1.5
  urea + 2 H2O + H(+) = hydrogencarbonate + 2 NH4(+) [RHEA:20557]
  Location: Cytoplasm
  Evidence for the pathway: by sequence model
Step 1 of 1: Urease subunit alpha, gene ureC (sll1750), UniProt P73061, EC 3.5.1.5
  urea + 2 H2O + H(+) = hydrogencarbonate + 2 NH4(+) [RHEA:20557]
  Cofactors: Ni cation
  Location: Cytoplasm
  Evidence for the pathway: by sequence model
